Non-Coding RNA in Neurological Complications Associated With Enterovirus 71
Role of Non-Coding RNA in Neurological Complications Associated With Enterovirus 71. Feixiang Yang, et al. Front Cell Infect Microbiol. 2022;12:873304. PMC9081983, F3

Role of ncRNAs in activation of NF-κB pathway with TLR signaling as an example. Toll-like receptors activate and recruit TIR-containing adaptor molecules, MyD88 and TRIF, which prime downstream effectors respectively, under the stimulation of signals such as LPS. Both of upstream signal paths finally transfer signals to IKKs, the protein kinase of IκB, and relieve inhibition of NF-κB. miR-628-5p, miR-21, miR-146a, miR-545 and miR-9-5p play an essential role in this process.

Candidate Homo sapiens genes, from OCR of the figure and alias matching: TRAF3, TRAF6, MYD88, IRAK4, IRAK3, IRAK1, NEB
Candidate Mus musculus genes, from OCR of the figure and alias matching: Traf3, Traf6, Myd88, Irak4, Irak3, Irak1, Neb
